Causal activity model. Organism: Mus musculus.

1. activity of Ndp [mutant phenotype: PMID 15716406]
   occurs in: microvascular endothelial cell [PMID 15716406]
   is causally upstream of or within cell population proliferation [mutant phenotype: PMID 15716406]
2. activity of Ndp [mutant phenotype: PMID 15716406]
   is causally upstream of or within retina vasculature development in camera-type eye [mutant phenotype: PMID 15716406]
3. activity of Ndp [mutant phenotype: PMID 15716406]
   is causally upstream of or within neural retina development [mutant phenotype: PMID 15716406]
4. activity of Ndp [mutant phenotype: PMID 15716406]
   is causally upstream of or within lens development in camera-type eye [mutant phenotype: PMID 15716406]
5. activity of Ndp [mutant phenotype: PMID 15716406]
   is causally upstream of or within retina morphogenesis in camera-type eye [mutant phenotype: PMID 15716406]
Other statements:
- Ndp
- cell population proliferation
- lens development in camera-type eye
- microvascular endothelial cell
- molecular_function
- neural retina development
- retina morphogenesis in camera-type eye
- retina vasculature development in camera-type eye

Gene products: Ndp

Model: Ndp mouse PMID:15716406